Wnt signaling pathway
Not All Wnt Activation Is Equal: Ligand-Dependent versus Ligand-Independent Wnt Activation in Colorectal Cancer. Sam O. Kleeman, et al. Cancers (Basel). 2020 Nov;12(11):3355. PMC7697568, F1

Overview of Wnt signaling pathway. Wnt ligands secreted from stromal cells are activated by porcupine-mediated post-translational modification and bind to Frizzled (FZD) receptors on Wnt receiving cells. This functions to inhibit a destruction complex containing axin-like protein (AXIN)1/2 and adenomatous polyposis coli (APC) thus disinhibiting β-catenin (CTNNB1), the master transcriptional regulator of Wnt singaling. Frizzled receptors are degraded due to the action of ring finger protein 43 (RNF43), which is in turn inhibited by binding of R-spondin (RSPO) ligands to leucine-rich repeat-containing G protein-coupled (LGR) family receptors, thus augmenting Wnt signaling tone. Wnt pathway activation is regulated at multiple levels by negative feedback loops, including those mediated by AXIN2 and notum palmitoleoyl-protein carboxylesterase (NOTUM). Recurrent mutations in CTNNB1 and APC result in ligand-independent pathway activation while mutations in RSPO and RNF43 depend upon binding of Wnt ligands to Frizzled receptors. GSK: glycogen synthase kinase; LRP: lipoprotein receptor-related protein.

Candidate Homo sapiens genes, from OCR of the figure and alias matching: NOTUM, LGR4, LGR5, RNF43, APC
